TRIB2
Type: protein
Organism: Homo sapiens
Identifier: Q92519
Protein name: Tribbles homolog 2

Curated causal relations that act on it:
- miR-155 (microRNA) increases the expression of TRIB2 by post transcriptional regulation.
  Evidence (PMID 20516212; Homo sapiens): ZEB2 is upregulated by serum and downregulates GAX, while the expression of miR-221 upregulates GAX and downregulates ZEB2.
- RPS6KB1 (Ribosomal protein S6 kinase beta-1) destabilizes TRIB2 by phosphorylation at Ser83 (FRAVHLHsGEELVCK).
  Evidence (PMID 24089522; Homo sapiens, HEK-293T cell): Furthermore, Smurf1-mediated ubiquitination required phosphorylation of TRIB2 by p70 S6 kinase (p70S6K) via another domain (amino acids 69-85) that is also essential for correct TRIB2 subcellular localization. Mutation of Ser-83 diminished p70S6K-induced phosphorylation of TRIB2.
- SMURF1 (E3 ubiquitin-protein ligase SMURF1) destabilizes TRIB2 by ubiquitination.
  Evidence (PMID 24089522; Homo sapiens, HEK-293T cell): In this study, we found that TRIB2 was up-regulated and exhibited high stability in liver cancer cells compared with other cells. We performed a structure-function analysis of TRIB2 and identified a domain (amino acids 1-5) at the N terminus that interacted with the E3 ubiquitin ligase Smurf1 and was critical for protein stability. Deletion of this domain extended TRIB2 half-life time accompanied with a more significant malignant property compared with wild type TRIB2.